Curated chemical-gene interactions, Comparative Toxicogenomics Database
Organism: organism not stated

Interactions in context:
- the compound promotes the reaction [VEGFA protein results in increased phosphorylation of KDR protein] (PMID 16611395)

Compound: quercetin 3'-sulfate (MeSH C531389)
